MNXR145325: acyl-[acyl-carrier-protein]:malonyl-[acyl-carrier-protein] C-acyltransferase (decarboxylating)

Reaction: CO2 + acetoacetyl-[acp] + Acyl-carrier protein = Acetyl-[acyl-carrier protein] + carboxyacetyl-[acyl-carrier protein]
Not balanced or not checked.
Compounds:
- CO2 (MNXM13; chebi:16526), CO2, charge 0, SMILES O=C=O
- acetoacetyl-[acp] (MNXM727386; chebi:2393), C4H5O2S*, charge 0, SMILES [*]SC(=O)CC(C)=O
- Acyl-carrier protein (MNXM740694; keggC:C00229), H4S*, charge 0, SMILES [H]S[*]([H])([H])[H]
- Acetyl-[acyl-carrier protein] (MNXM727673; keggC:C03939), C2H3OS*, charge 0, SMILES [*]SC(C)=O
- carboxyacetyl-[acyl-carrier protein] (MNXM731937; chebi:17330), C3H3O3S*, charge 0, SMILES [*]SC(=O)CC(=O)O
EC numbers: 2.3.1.179 (beta-ketoacyl-[acyl-carrier-protein] synthase II); 2.3.1.41 (beta-ketoacyl-[acyl-carrier-protein] synthase I); 2.3.1.85 (fatty-acid synthase system); 2.3.1.86 (fatty-acyl-CoA synthase system)

The same reaction in each source database:
- KEGG R04355 (acyl-[acyl-carrier-protein]:malonyl-[acyl-carrier-protein] C-acyltransferase (decarboxylating)): Acetyl-[acyl-carrier protein] + Malonyl-[acyl-carrier protein] <=> Acetoacetyl-[acp] + CO2 + Acyl-carrier protein
